intracellular multiplication protein IcmT
KEGG ortholog K12222
Symbol: icmT, traK

Functional classification
KEGG Orthology (KO) > Brite Hierarchies > Protein families: signaling and cellular processes > Secretion system
Secretion system > Type IV secretion system > Icm/Dot secretion system protein

Cross-references
TC: 3.A.7.9.1 3.A.7.10.1
